Curated chemical-gene interactions, Comparative Toxicogenomics Database
Organism: Mesocricetus auratus

The compound results in increased expression of mRNA:
- MYC (PMID 17540612)

The compound results in increased expression of protein:
- MYC (PMID 17540612)

Compound: 2,4-Dichlorophenoxyacetic Acid (MeSH D015084)
